A human gene variant entry

## Variations
- mutations; OmimVar: 108740

## Networks
- Calcium signaling (nt06528)
- Efferocytosis (nt06535)

## Diseases
- Darier disease (H00715)
- Acrokeratosis verruciformis (H00755)

Name of this variant: ATP2A2 mutation
KEGG variant 488v1, Homo sapiens
Type: Loss of function
Gene: ATP2A2  sarcoplasmic/endoplasmic reticulum calcium ATPase 2 isoform b

## References
- Dhitavat J et al. Acrokeratosis verruciformis of Hopf is caused by mutation in ATP2A2: evidence that it is allelic to Darier's disease. J Invest Dermatol 120:229-32 (2003) doi:10.1046/j.1523-1747.2003.t01-1-12045.x
- Nakajima K et al. Brain-specific heterozygous loss-of-function of ATP2A2, endoplasmic reticulum Ca2+ pump responsible for Darier's disease, causes behavioral abnormalities and a  hyper-dopaminergic state. Hum Mol Genet 30:1762-1772 (2021) doi:10.1093/hmg/ddab137
